# (S)-3-Hydroxyoctanoyl-CoA
KEGG compound C05266
Also called: (S)-3-Hydroxycapryloyl-CoA; (S)-Hydroxyoctanoyl-CoA

Properties:
- Formula: C29H50N7O18P3S
- Exact mass: 909.2146
- Mol weight: 909.73

Reactions:
- (S)-3-Hydroxyoctanoyl-CoA + NAD+ <=> 3-Oxooctanoyl-CoA + NADH + H+ (R04745, EC 1.1.1.211, 1.1.1.35)
- (S)-3-Hydroxyoctanoyl-CoA <=> trans-Oct-2-enoyl-CoA + H2O (R04746, EC 4.2.1.17, 4.2.1.74)

Pathways:
- Fatty acid elongation (map00062)
- Fatty acid degradation (map00071)
- Metabolic pathways (map01100)
- Fatty acid metabolism (map01212)

Modules:
- Fatty acid elongation in mitochondria (M00085)
- beta-Oxidation (M00087)

Classification:
- Lipids > FA  Fatty acyls > FA07 Fatty esters > FA0705 Fatty acyl CoAs

Cross-references:
- PubChem: 7653
- ChEBI: 28632
- LIPIDMAPS: LMFA07050160
- J-GLOBAL: J915.535J
